Chlorides
Rana temporaria, Comparative Toxicogenomics Database, MeSH D002712

Effects on cell and tissue processes:
- chelerythrine inhibits the reaction [Chlorides results in increased potassium ion export across plasma membrane], in Erythrocytes, Cells, Cultured (PMID 19936761)
- chelerythrine inhibits the reaction [Sodium Chloride deficiency promotes the reaction [Chlorides results in increased potassium ion export across plasma membrane]], in Erythrocytes, Cells, Cultured (PMID 19936761)
- Chlorides results in increased potassium ion export across plasma membrane, in Erythrocytes, Cells, Cultured (PMID 19936761)
- Genistein inhibits the reaction [Chlorides results in increased potassium ion export across plasma membrane], in Erythrocytes, Cells, Cultured (PMID 19936761)
- Genistein inhibits the reaction [Sodium Chloride deficiency promotes the reaction [Chlorides results in increased potassium ion export across plasma membrane]], in Erythrocytes, Cells, Cultured (PMID 19936761)
- Okadaic Acid inhibits the reaction [Sodium Chloride deficiency promotes the reaction [Chlorides results in increased potassium ion export across plasma membrane]], in Erythrocytes, Cells, Cultured (PMID 19936761)
- Quercetin inhibits the reaction [Chlorides results in increased potassium ion export across plasma membrane], in Erythrocytes, Cells, Cultured (PMID 19936761)
- Sodium Chloride deficiency promotes the reaction [Chlorides results in increased potassium ion export across plasma membrane], in Erythrocytes, Cells, Cultured (PMID 19936761)
- chelerythrine inhibits the reaction [Chlorides results in increased potassium ion import across plasma membrane], in Erythrocytes, Cells, Cultured (PMID 19936761)
- chelerythrine inhibits the reaction [[Sodium Chloride deficiency co-treated with Ouabain] promotes the reaction [Chlorides results in increased potassium ion import across plasma membrane]], in Erythrocytes, Cells, Cultured (PMID 19936761)
- Chlorides results in increased potassium ion import across plasma membrane, in Erythrocytes, Cells, Cultured (PMID 19936761)
- Genistein inhibits the reaction [Chlorides results in increased potassium ion import across plasma membrane], in Erythrocytes, Cells, Cultured (PMID 19936761)
- Genistein inhibits the reaction [[Sodium Chloride deficiency co-treated with Ouabain] promotes the reaction [Chlorides results in increased potassium ion import across plasma membrane]], in Erythrocytes, Cells, Cultured (PMID 19936761)
- Okadaic Acid inhibits the reaction [Chlorides results in increased potassium ion import across plasma membrane], in Erythrocytes, Cells, Cultured (PMID 19936761)
- Okadaic Acid inhibits the reaction [[Sodium Chloride deficiency co-treated with Ouabain] promotes the reaction [Chlorides results in increased potassium ion import across plasma membrane]], in Erythrocytes, Cells, Cultured (PMID 19936761)
- [Sodium Chloride deficiency co-treated with Ouabain] promotes the reaction [Chlorides results in increased potassium ion import across plasma membrane], in Erythrocytes, Cells, Cultured (PMID 19936761)
- Sodium Fluoride inhibits the reaction [Chlorides results in increased potassium ion import across plasma membrane], in Erythrocytes, Cells, Cultured (PMID 19936761)
- Sodium Fluoride inhibits the reaction [[Sodium Chloride deficiency co-treated with Ouabain] promotes the reaction [Chlorides results in increased potassium ion import across plasma membrane]], in Erythrocytes, Cells, Cultured (PMID 19936761)
